Drug group: Sparteine
KEGG drug group DG00195

Class
* Cardiovascular agent
* DG01653  Antiarrhythmics
* DG01652  Class I antiarrhythmic agent
* DG01649  Class Ia antiarrhythmic agent
* Metabolizing enzyme substrate
* DG01644  CYP2D6 substrate

Members
* D01041  Sparteine (INN)
* D02239  Sparteine sulfate (JAN/USAN)

Comment
* ATC code: C01BA04
